References for The Pore-forming Porcine Reproductive and Respiratory Syndrome Virus Viroporin (PRRSV) Family (TC 1.A.116)
============================================================

Lee, C. and D. Yoo. (2006). The small envelope protein of porcine reproductive and respiratory syndrome virus possesses ion channel protein-like properties. Virology 355: 30-43.